Pyruvate fermentation in Staphylococcus aureus (strain MW2)

Class: Fermentation

Sub-pathway: formate from pyruvate
Step 1 of 1: Formate acetyltransferase, gene pflB (MW0201), UniProt Q7A1W9, EC 2.3.1.54
  formate + acetyl-CoA = pyruvate + CoA [RHEA:11844]
  Location: Cytoplasm
